Richards2016 - Genome-scale metabolic reconstruction of Methanococcus maripaludis (iMR539) (BioModels BIOMD0000001099): Thioredoxin-disulfide Reductase
Organism: Methanococcus maripaludis
1 reaction and 1 gene.

1. TRDR, EC 1.6.4.5, 1.8.1.9
   H+ + trdox + NADPH <=> trdrd + NADP  (cytosol)
   Genes: MMP0959